pitpnb (ZFIN:ZDB-GENE-040426-895)
GO-CAM causal activity model. Organism: Danio rerio.

Annotated activities:
- pitpnb acts causally upstream of or within photoreceptor cell outer segment organization [mutant phenotype: PMID 20545905]
- pitpnb has phosphatidylcholine intramembrane carrier activity [direct assay: PMID 20545905]
- pitpnb has phosphatidylinositol transfer activity [direct assay: PMID 20545905]
Other statements:
- pitpnb (located in trans-Golgi network) [direct assay: PMID 20545905]